# alanine adding enzyme
KEGG ortholog K12554
Symbol: murN
EC: 2.3.2.-

Reactions catalysed:
  L-Alanyl-tRNA + Undecaprenyl-diphospho-N-acetylmuramoyl-(N-acetylglucosamine)-L-alanyl-gamma-D-glutamyl-L-lysyl-(L-alanyl)-D-alanyl-D-alanine <=> tRNA(Ala) + Undecaprenyl-diphospho-N-acetylmuramoyl-(N-acetylglucosamine)-L-alanyl-gamma-D-glutamyl-L-lysyl-(L-alanyl-L-alanyl)-D-alanyl-D-alanine (R08780)

Pathways:
  Peptidoglycan biosynthesis (map00550)
  Metabolic pathways (map01100)

Functional classification:
  KEGG Orthology (KO) > Brite Hierarchies > Protein families: metabolism > Peptidoglycan biosynthesis and degradation proteins
  Peptidoglycan biosynthesis and degradation proteins > Precursor biosynthesis > Amino acid ligase

Cross-references:
  COG: COG2348

References:
  Lloyd AJ et al. Characterization of tRNA-dependent peptide bond formation by MurM in the synthesis of Streptococcus pneumoniae peptidoglycan. J Biol Chem 283:6402-17 (2008) doi:10.1074/jbc.M708105200
  Filipe SR and Tomasz A. Inhibition of the expression of penicillin resistance in Streptococcus pneumoniae by inactivation of cell wall muropeptide branching genes. Proc Natl Acad Sci U S A 97:4891-6 (2000) doi:10.1073/pnas.080067697
